dTDP-D-galacturonate (cpd01941) in ModelSEED biochemistry

formula C16H21N2O17P2, charge -3, mass 575.0; SMILES Cc1cn([C@H]2C[C@H](O)[C@@H](COP(=O)([O-])OP(=O)([O-])O[C@H]3O[C@H](C(=O)[O-])[C@H](O)[C@H](O)[C@H]3O)O2)c(=O)[nH]c1=O; InChIKey WNUWWHMCMPDGLG-HRSYOOLJSA-K

KEGG C03034; MetaCyc CPD-361

Formed in:
- H2O + 2 NAD + dTDP-galactose <=> 2 NADH + 3 H+ + dTDP-D-galacturonate (rxn02708, EC 1.1.1.186)
- H2O + 2 NADP + dTDP-galactose <=> 2 NADPH + 3 H+ + dTDP-D-galacturonate (rxn04948, EC 1.1.1.186)